BCAR3 in cell cycle progression
Deciphering the Role of BCAR3 in Cancer Progression: Gene Regulation, Signal Transduction, and Therapeutic Implications. Dong Oh Moon, et al. Cancers (Basel). 2024 May;16(9). PMC11083344, F4

Model of BCAR3 in cell cycle progression. Inactive Cdc42 bound to GDP is activated by the guanine nucleotide exchange factor (GEF) domain of BCAR3, a process facilitated by the scaffold proteins BCAR1 and HEF1. The activation of Cdc42 by BCAR3 plays a crucial role in regulating cell cycle transition from the G1 to S phase by influencing the levels of cell cycle-related cyclins D, E, and A. This regulation is mediated via a complex network, potentially involving p70S6k. Additionally, the diagram highlights the interactions between HEF1 and other cell cycle regulators such as Aurora A, RhoA, and Src, which contribute to the correct timing of cell cycle events such as centrosome separation and mitotic progression. The figure underscores the significance of BCAR3’s multifaceted role in the cell cycle, particularly in the context of cancer research, where dysregulation of these pathways can have profound implications. Cartoon in Figure 4 was created with https://BioRender.com and accessed on 5 February 2024

Candidate Homo sapiens genes, from OCR of the figure and alias matching: CDC42, BCAR1, BCAR3, RHOA, SRC, CDK4, CDK6, CDK2
